petromyzonol sulfotransferase
Rhea reaction RHEA:16997

Enzyme classification: EC 2.8.2.31, petromyzonol sulfotransferase
Equation: 5alpha-cholane-3alpha,7alpha,12alpha,24-tetrol + 3'-phosphoadenylyl sulfate = 3alpha,7alpha,12alpha-trihydroxy-5alpha-cholan-24-yl sulfate + adenosine 3',5'-bisphosphate + H(+)
Participants:
- 5alpha-cholane-3alpha,7alpha,12alpha,24-tetrol [5α-cholane-3α,7α,12α,24-tetrol]: CHEBI:50108; formula C24H42O4, charge 0; SMILES C[C@H](CCCO)[C@H]1CC[C@H]2[C@@H]3[C@H](O)C[C@H]4C[C@H](O)CC[C@]4(C)[C@H]3C[C@H](O)[C@]12C
- 3'-phosphoadenylyl sulfate [3'-phosphonato-5'-adenylyl sulfate(4−)]: CHEBI:58339; formula C10H11N5O13P2S, charge -4; SMILES Nc1ncnc2c1ncn2[C@@H]1O[C@H](COP(=O)([O-])OS(=O)(=O)[O-])[C@@H](OP(=O)([O-])[O-])[C@H]1O
- 3alpha,7alpha,12alpha-trihydroxy-5alpha-cholan-24-yl sulfate [3α,7α,12α-trihydroxy-5α-cholan-24-yl sulfate(1−)]: CHEBI:58809; formula C24H41O7S, charge -1; SMILES C[C@H](CCCOS(=O)(=O)[O-])[C@H]1CC[C@H]2[C@@H]3[C@H](O)C[C@H]4C[C@H](O)CC[C@]4(C)[C@H]3C[C@H](O)[C@]12C
- adenosine 3',5'-bisphosphate [adenosine 3',5'-bismonophosphate(4−)]: CHEBI:58343; formula C10H11N5O10P2, charge -4; SMILES Nc1ncnc2c1ncn2[C@@H]1O[C@H](COP(=O)([O-])[O-])[C@@H](OP(=O)([O-])[O-])[C@H]1O
- H(+) [hydron]: CHEBI:15378; formula H, charge 1; SMILES [H+]
Reaction SMILES (left to right): [H][C@]12C[C@H](O)CC[C@]1(C)[C@@]1([H])C[C@H](O)[C@@]3(C)[C@@]([H])(CC[C@]3([H])[C@H](C)CCCO)[C@]1([H])[C@H](O)C2.NC1=NC=NC2=C1N=CN2[C@@H]1O[C@H](COP(=O)([O-])OS(=O)(=O)[O-])[C@@H](OP(=O)([O-])[O-])[C@H]1O>>[H][C@]12C[C@H](O)CC[C@]1(C)[C@@]1([H])C[C@H](O)[C@@]3(C)[C@@]([H])(CC[C@]3([H])[C@H](C)CCCOS(=O)(=O)[O-])[C@]1([H])[C@H](O)C2.NC1=NC=NC2=C1N=CN2[C@@H]1O[C@H](COP(=O)([O-])[O-])[C@@H](OP(=O)([O-])[O-])[C@H]1O.[H+]
Status: approved, chemically balanced.
Gene Ontology function: GO:0033873 petromyzonol sulfotransferase activity
Cross-references: MetaCyc 2.8.2.31-RXN; KEGG R07797

Literature: PMID:14657197
